Organism: Xanthomonas euvesicatoria pv. vesicatoria (strain 85-10) (Xanthomonas campestris pv. vesicatoria)

Sub-pathway: dimethylallyl diphosphate from (2E)-4-hydroxy-3-methylbutenyl diphosphate
Step 1 of 1: 4-hydroxy-3-methylbut-2-enyl diphosphate reductase, gene ispH (XCV1292), UniProt Q3BW40, EC 1.17.7.4
  isopentenyl diphosphate + 2 oxidized [2Fe-2S]-[ferredoxin] + H2O = (2E)-4-hydroxy-3-methylbut-2-enyl diphosphate + 2 reduced [2Fe-2S]-[ferredoxin] + 2 H(+) [RHEA:24488]
  dimethylallyl diphosphate + 2 oxidized [2Fe-2S]-[ferredoxin] + H2O = (2E)-4-hydroxy-3-methylbut-2-enyl diphosphate + 2 reduced [2Fe-2S]-[ferredoxin] + 2 H(+) [RHEA:24825]
  Cofactors: [4Fe-4S] cluster
  Function: Catalyzes the conversion of 1-hydroxy-2-methyl-2-(E)-butenyl 4-diphosphate (HMBPP) into a mixture of isopentenyl diphosphate (IPP) and dimethylallyl diphosphate (DMAPP). Acts in the terminal step of the DOXP/MEP pathway for isoprenoid precursor biosynthesis.
  Evidence for the pathway: by sequence model

Pathway: dimethylallyl diphosphate biosynthesis (isoprenoid biosynthesis) in Xanthomonas euvesicatoria pv. vesicatoria (strain 85-10) (Xanthomonas campestris pv. vesicatoria).
